Reaction: O2 + 3-Ethylcatechol <-> H+ + 2-Hydroxy-6-oxo-octa-2,4-dienoate (SABIO-RK)